Regulon: FLO8 regulon
Species: Saccharomyces cerevisiae S288c
Database: YEASTRACT+
Systematic name: YER109C
Product: pseudo
Targets: 980 genes: 328 with DNA binding evidence, 710 with expression evidence, 58 with both
Sign: positive means that the factor raises the gene's expression

Chip-on-chip (direct evidence; Borneman 2006, PMID 16449570). Strain S288c. Genes bound (1):
RFC1

Chip-on-chip (direct evidence; Bumgarner 2009, PMID 19805129). Strain S288c. Condition: YPD medium; mid-log phase. Genes bound (1):
FLO11

ChIP (direct evidence; Kim 2014, PMID 24813990). Strain S288c. Condition: 0,05% glucose. Genes bound (1):
STA1

Multiplex calling card analysis (direct evidence; Mayhew 2014, PMID 25009286). Strain S288c. Condition: Nitrogen starvation. Genes bound (1):
FLO11

GFP - wt vs mutant promoter sequence (direct evidence; Mayhew 2014, PMID 25009286). Strain S288c. Condition: Nitrogen starvation. Genes positively regulated (1):
CUP9

Chip-on-chip (direct evidence; Borneman 2006, PMID 16449570). Strain S288c. Condition: Low nitrogen (SLAD) medium. Genes bound (228):
TDA8, YAL064W, FLO9, YBR138C, ATG42, MCM7, AAG1, SLM5, HCM1, MRX19, PSA1, KNH1, STP4, SIT4, BSC1, SNQ2, SED1, CCW22, YAP6, GIC2, HXT3, ATO3, EFT2, APT2, GUK1,
NHX1, GNP1, SMT3, EUG1, AGE1, SNA2, RBA50, UTR2, URA3, GCN4, MIT1, MNN1, PRE1, MIG3, ZRG8, YER034W, EDC2, ERG28, ACA1, SPO73, PIC2, HIS1, FCY2, ARG56, ALD5,
FTR1, LSM5, YER158C, BUR6, BMH1, MDJ1, PHO4, YFR035C, STR3, RAD54, SUT1, TIP20, TOS8, FMP48, ERG25, CLB1, RNR4, TIM13, RTA1, RPS0A, KEL2, MGA1, SCW4, COS6, ARN1,
RIM4, ERG11, HXT1, ENO2, CSS1, YIL168W, POG1, RPI1, RHO3, RGI2, VHR1, PDR11, TIR3, FAA3, FLO11, MRS1, IMA5, HXT8, PIR5, HSP150, RPA34, NCA3, ASF1, BCK1, YJL027C,
RNR2, IME1, RSF2, THI11, HXT16, PTK1, KTI12, HAP4, YKL097C, CWP2, PHD1, SPC42, IXR1, UTH1, AQY2, CCW12, HOG1, ACS2, ATG26, MMR1, YLR278C, EXG1, ATG39, MRPL15, FKS1,
BDF1, HMG1, YML053C, SUR7, PLB2, HXT2, SOK2, AAC1, FET3, MOT3, GID8, GAT2, NDE1, CLN1, HOR7, FET4, RHO5, RPS3, COX5A, HHT2, HHF2, SSN8, YNL018C, PUB1, ACC1,
TIM23, CPR8, IMA2, HXT11, ALR1, MDH2, TRM13, ZEO1, DDR2, AHC1, HST3, CIN5, DFG16, HMS1, RSB1, VHS3, YOR062C, RPL3, YNG1, CYT1, BUD21, DIA2, RGS2, CAT5, GAC1,
WTM1, YTM1, TPO4, SPS4, SFG1, COT1, HSH49, YOR342C, TYE7, CIN2, CUP9, YTA6, YPL068C, HTC1, RGL1, ALD6, LCL1, SKS1, RMI1, IRC15, SWI1, SEC8, YMC1, YPR063C, ROX1,
NVJ2, YPR148C, NCE102, AQY1, CLN3, FLO1, YAR061W, MIX23, PET9, YBL029C-A, YBL028C, RPL19B, ACH1, NRG2, PFF1, UBC4, TEC1, PRY3, UBX6, VPS53, YGL007C-A, YGL006W-A, YHR212W-A, YOL155W-A, YOL019W-A,
YOR032W-A, YJL077W-B, YDR524W-C

Chip-on-chip (direct evidence; Borneman 2006, PMID 16449570). Strain S288c. Condition: Low nitrogen (SLAD) medium in DELTAmga1 background. Genes bound (98):
PHO3, TEF2, MUD1, YBR144C, DER1, HIS7, HSM3, CTP1, BUD31, MSH5, YDR010C, PST1, RAD55, STN1, MRX14, SUP35, TRS23, API2, YEF1, YEL008W, VTC1, FRS2, SRM1, BRP1, YGR050C,
YGR107W, SOL4, YHL042W, YHR095W, SIM1, YIR020C, ELO1, DAS1, SAP185, MRPL49, MDE1, YJR128W, YJR157W, PRI2, YKR041W, VPS501, FRA1, SHM2, YLR111W, YLR112W, ECM38, SPO77, SPC2, TSA1, ANY1,
YMR031W-A, YMR135W-A, CIK1, GTO3, PRC1, LIP1, YMR306C-A, ELP6, DDI2, EGT2, LEM3, ABH1, DAL82, MRPS18, YNL303W, PUS4, BOR1, LTO1, MRPL17, RIO2, SPS19, PBR1, YNL179C, BUD17, SHR5,
PHO80, STI1, YOR029W, VAM3, YOR314W, YOR318C, CIR2, GCR1, YPL062W, YPL025C, CMR3, ARP7, TAH18, SMK1, YPR064W, SNT309, QCR2, SWH1, YAR047C, SIP4, PRY1, BNA3, GIP2

Northern blot - wt vs TF mutant (indirect evidence; Rupp 1999, PMID 10064592). Strain S288c. Condition: SD medium. Genes positively regulated (1):
FLO11

lacZ - wt vs TF overexpression (indirect evidence; Gagiano 1999, PMID 10515942). Strain S288c. Condition: SCD (2% glucose) medium. Genes positively regulated (1):
FLO11

lacZ - wt vs TF overexpression (indirect evidence; Gagiano 1999, PMID 10515942). Strain S288c. Condition: SCGE (3% glycerol 3% ethanol) medium. Genes positively regulated (1):
STA2

Microarray analysis - WT vs TF Deletion (indirect evidence; Kobayashi 1999, PMID 10591965). Strain YF191. Condition: Cells from a stationary culture in YPD medium were inoculated into fresh YPD medium to a final concentration equivalent to an A 600 of 0.25, and grown at 30 °C for 12 h. Genes positively regulated (5):
YAL065C, FLO9, SGA1, FLO11, FLO1

Microarray analysis - wt vs TF mutant (indirect evidence; Kobayashi 1999, PMID 10591965). Strain YF191. Condition: YPD. Genes positively regulated (1):
STA1

Northern blot - wt vs TF mutant (indirect evidence; Halme 2004, PMID 15016375). Strain S288c. Condition: no growth conditions indicated. Genes negatively regulated (1):
FLO10

Northern blot - wt vs TF overexpression (indirect evidence; van Dyk 2005, PMID 15466424). Strain S288c. Condition: SCD medium. Genes positively regulated (1):
FLO11

lacZ - wt vs TF mutant (indirect evidence; Kim 2004, PMID 15485921). Strain S288c. Condition: Medium 2%glycerol-ethanol. Genes positively regulated (1):
STA1

Northern blot - wt vs TF overexpression (indirect evidence; Bester 2006, PMID 16568252). Strain S288c. Condition: cells grown to stationary phase in synthetic medium. Genes positively regulated (2):
FLO11, FLO1

RT-PCR - wt vs TF mutant (indirect evidence; Chen 2006, PMID 16618799). Strain S288c. Condition: cells grown to mid-exponential phase in synthetic medium incubated 4h with aromatic alcohols (phenylethanol and tryptophol). Genes positively regulated (1):
FLO11

Northern blot - wt vs TF mutant (indirect evidence; Barrales 2008, PMID 18202364). Strain S288c. Condition: YPD medium; mid-log phase. Genes positively regulated (1):
FLO11

RT-PCR - wt vs TF mutant (indirect evidence; Van Mulders 2009, PMID 19087208). Strain S288c. Condition: YPD medium; mid-log phase. Genes positively regulated (2):
FLO11, FLO1

lacZ - wt vs TF mutant (indirect evidence; Furukawa 2009, PMID 19889095). Strain S288c. Condition: YPD medium; mid-log phase. Genes positively regulated (1):
AQY2

RT-PCR - wt vs TF mutant (indirect evidence; Chavel 2010, PMID 20333241). Strain SIGMA1278b. Condition: wt vs DELTAflo8: total RNA was isolated from 25 ml cultures grown in YEP GAL for 8h. Genes positively regulated (1):
MSB2

RT-PCR - wt vs TF mutant (indirect evidence; Chavel 2010, PMID 20333241). Strain SIGMA1278b. Condition: wt vs DELTAflo8: total RNA was isolated from 25 ml cultures grown in YEP GAL for 8h. Genes negatively regulated (1):
FLO11

Microarray analysis - wt vs TF mutant (indirect evidence; Reimand 2010, PMID 20385592). Strain S288c. Condition: YPD medium; mid-log phase. Genes positively regulated (1):
YDR034C-D

Microarray analysis - wt vs TF mutant (indirect evidence; Judeh 2013, PMID 23268448). Strain S288c. Condition: nitrogen stress. Genes negatively regulated (18):
PHO89, YDL241W, UGA4, KNH1, GNP1, CYC7, PDC6, YGR122W, JLP1, KNS1, YML131W, NDE1, IDH1, IDH2, TPO4, MCH5, YOR366W, PRM4

RT-PCR - wt vs TF mutant (indirect evidence; Johnson 2014, PMID 24603354). Strain S288c. Condition: DELTAflo8 standard and low nitrogen/glucose SLALD media. Genes positively regulated (1):
SKS1

lacZ - wt vs TF mutant (indirect evidence; Kim 2014, PMID 24813990). Strain S288c. Condition: 0,05% glucose. Genes positively regulated (2):
FLO11, FLO1

Northern blot - wt vs TF mutant (indirect evidence; Scherz 2014, PMID 25009170). Strain S288c. Condition: DELTAflo8 grown for 96 hr in square 120-mm · 120-mm Petri dishes in Synthetic complete (SC) media and amino acids: adenine sulfate 20 mg/liter; uracil 38 mg/liter; Lhistidine 38 mg/liter; L-arginine 38 mg/liter; L-tryptophan 38 mg/liter; L-methoinine 38 mg/liter; L-tyrosine 15 mg/liter; L-leucine 57 mg/liter;L-isoleucine 57 mg/liter; L-lysine 57 mg/liter; L-phenylalanine 48 mg/liter; L-valine 57 mg. Genes positively regulated (1):
FLO11

lacZ - wt vs TF mutant (indirect evidence; Woods 2016, PMID 26448198). Strain S288c. Condition: FLO8 overexpression, medium with 2% galactose and 3% raffinoseinstead of glucose. Genes positively regulated (1):
ERG11

RNA FISH (indirect evidence; Regenberg 2016, PMID 27807261). Strain S288c. Condition: DELTAflo8. Genes positively regulated (1):
FLO11

Beta-gal - wt vs TF mutant (indirect evidence; PMID 40816512). Strain BY4743. Condition: YPD medium. Genes positively regulated (1):
CMK2

Beta-gal - wt vs TF mutant (indirect evidence; PMID 40816512). Strain BY4743. Condition: YPD medium + 0.2M CaCl2 (calcium stress). Genes positively regulated (1):
CMK2

Northern blot - wt vs TF mutant (indirect evidence; Kobayashi 1996, PMID 8757402). Strain S288c. Condition: SD medium; mid-log phase. Genes positively regulated (1):
FLO1

Microarray analysis - WT vs TF Deletion (indirect evidence; Reimand 2010, PMID 20385592). Strain BY4741; S288C; R1158. Condition: Standard YPD conditions Dataset ewxtracted from The Longhorn Array Database (LAD). Transcription factor gene deletion. Genes negatively regulated (167):
PHO5, ATG42, SSE2, SDS24, YBR287W, COS2, YCL042W, GLK1, ATG22, HTL1, HSP30, GYP7, YDL124W, TMA17, YET3, YDL023C, GPD1, PST1, TPS2, YDR133C, HSP42, PMP3, PHM6, ATP5, HXT7,
HXT6, YDR474C, PHO8, GRX2, VMA3, GLC3, KRE29, HMF1, RGI1, YER079W, SPI1, COS4, GSY1, IGD1, BNA6, CGR1, STF2, TPO2, YGR139W, GPC1, YGR151C, QCR9, SOL4, RIE1, BGL2,
COS6, COS8, AIM17, RPL14B, GRE3, SPL2, ARO9, AIM19, TIR3, NRE1, IRC24, YIR043C, YIR044C, ELO1, ROQ1, TIM17, YJL017W, VPS55, SOD1, HOM6, CBT1, SDH3, SFK1, GPX1, PAM17,
SDH2, HSP104, POM33, PER33, CCW12, YPS1, YPS3, TFS1, NCW2, CCC1, CDC42, YLR230W, BNA5, YLR232W, FAR10, SYM1, YLR252W, YLR257W, GSY2, YLR297W, TMA10, ATG33, YLR374C, STP3, COX8,
COS3, NDI1, TSL1, CPR3, CMP2, SPC2, YAP1, MSS1, RCH1, YMR084W, YMR103C, YPK2, PGM2, ASC1, GAT2, NDE1, YMR181C, GAD1, PRC1, YMR315W, COS1, THI12, BXI1, GOR1, PPN2,
CHS1, YGP1, POR1, COX5A, YIP3, CIT1, ARE2, PPG1, VPS68, IZH4, ATG34, NUF2, RRT8, GAS5, CMK2, COQ10, IZH2, TOA1, MCP1, HRK1, TPO4, YPL247C, RBD2, YPL229W, RPL1A,
SAR1, PGC1, PEP4, MGR2, YDC1, YPL077C, GRX5, CIP1, LSP1, YOP1, UIP3, KTD1, UGA2, RFS1, YRO2, NET1, UBX6

Microarray analysis - WT vs TF Deletion (indirect evidence; Reimand 2010, PMID 20385592). Strain BY4741; S288C; R1158. Condition: Standard YPD conditions Dataset ewxtracted from The Longhorn Array Database (LAD). Transcription factor gene deletion. Genes positively regulated (77):
ERT1, PRD1, GFD2, ARE1, YCR050C, HCM1, RAD18, MSH3, CDC39, CDC50, YCR101C, SIT4, NAT1, YDL016C, TGL2, SHU2, SLU7, ALT2, EKI1, NUP42, UME6, YER135C, YER138W-A, THI5, ADH4,
AFT1, TIM21, SPT6, YGR122C-A, RIM101, RRF1, TRM5, SFB3, YCK1, YHR145C, CRP1, YIL168W, SOA1, FKH1, YIL067C, PRI1, CDC6, PIR5, AIM23, MPH3, JEN1, LAS1, CMS1, PET309, YOX1,
YML003W, DML1, DSK2, ATR2, YNL120C, DMA2, DBP6, WSC3, PSK2, HIR2, WHI2, UFE1, RPA190, NDD1, YRF1-7, VIK1, PDR12, SWI1, SEC8, YBL108W, YBL107W-A, PIN4, ACH1, UBP14, MTR4,
YDR365W-B, YOR343W-B

Microarray analysis - wt vs TF mutant (indirect evidence; Judeh 2013, PMID 23268448). Strain S288c. Condition: nitrogen stress. Genes positively regulated (66):
MET8, VBA2, LEU2, SRD1, MET32, RMD6, MXR1, HOM3, FLO8, OTU1, STR3, TOS8, LEU1, MUP1, ARN1, MUP3, WSC4, BAT1, QDR2, RPI1, PDR11, TIR3, FLO11, OPT1, INO1,
ILV3, ANB1, RSM7, OAC1, MET14, MET1, ECM4, SRP40, MHT1, MMP1, YCT1, AFB1, SUL2, SAM1, BNA5, MET17, DIC1, ILV5, RPS22B, CAR2, YOX1, PLB2, ALD2, CLN1, DUG3,
YGP1, YOL163W, YOL162W, NDJ1, YOR012W, CIN5, HMS1, ISU2, FSF1, SAM3, CMR3, GPH1, MET16, CYS3, BAP2, BNA3

Microarray analysis - wt vs TF mutant (indirect evidence; Goossens 2015, PMID 25873380). Strain S288c. Condition: BY4742 WT and BY4742::FLO8 cells were grown in 1-g. Genes positively regulated (86):
YAL064W, FLO9, HSL7, ADH5, ICS2, VHC1, BUD5, SSK22, YCR102C, MPH2, LDB17, PRM7, BSC1, KRS1, HEM1, TRP4, HPA3, MIT1, YER076C, ADK2, TOG1, SAD1, YFR018C, ARO8, ROK1,
PUS2, TEL2, BIO2, YHR078W, SFB3, TRR2, EPT1, SOL3, ROF1, VTH1, TIR3, ECM25, MDV1, LSB6, BCK1, YJR015W, ANB1, DAN1, PGU1, JEN1, SDS22, ASH1, OAR1, CDC16, IRS4,
YKR070W, YLL054C, PAU23, GAL2, NYV1, DCN1, YLR156W, TUB4, EST1, NKP2, AFG2, SEI1, WAR1, MDJ2, NAM9, ENB1, WSC3, PFA4, STE4, CLN2, GPI2, ISM1, CMR3, YOP1, ALE2,
MMS1, YPR196W, FUN26, EFB1, FLO1, ALG3, FUS3, LAA2, LDB7, YJR151W-A, YLR157W-E

Microarray analysis - wt vs TF mutant (indirect evidence; Goossens 2015, PMID 25873380). Strain S288c. Condition: BY4742 WT and BY4742::FLO8 cells were grown in microgravity. Isotonic saline (0.9% (w/v) NaCl) solution at a concentration of 20 x 106 cells/ml and activated automatically by injecting 2 x YPD (1% (w/v) yeast extract, 2% (w/v) peptone. Genes positively regulated (90):
SIF2, TPS1, IFA38, THI2, SSH1, COS2, PGK1, SRD1, ELO2, CDC50, RDS1, HO, CDC13, RBS1, GPM2, RPT2, PST1, RRG1, TVP15, FOB1, RTN1, IAT4, ADA2, ITR1, VMA8,
PRO3, CHO1, TRP2, PUP3, SHO1, COS12, YGL262W, COQ8, SNF4, TPC1, CLB1, ERV29, WSC4, VMA16, BRL1, BIG1, STB5, PPX1, CSM2, TED1, EGH1, FLO11, LYS1, RPL17B, FMP33,
FAR1, SFH5, NTA1, PMT4, VMA5, CAP1, PXL1, SRL2, YLR179C, CSC1, VPS33, PUN1, NGK1, HMG2, PML39, URA5, YOX1, ARG7, PDL32, ASC1, CLN1, FOL1, SRP1, CPT1, PET8,
ZRG17, MED7, SMF1, YPQ1, TIR2, YOR238W, VPH1, TEA1, RBD2, YPL245W, LOA1, ORC4, DPM1, CLN3, ERD2

Microarray analysis - wt vs TF mutant (indirect evidence; Goossens 2015, PMID 25873380). Strain S288c. Condition: BY4742 WT and BY4742::FLO8 cells were grown in microgravity. Isotonic saline (0.9% (w/v) NaCl) solution at a concentration of 20 x 106 cells/ml and activated automatically by injecting 2 x YPD (1% (w/v) yeast extract, 2% (w/v) peptone. Genes negatively regulated (126):
MRPL36, TBS1, POP4, BSD2, YCL001W-A, POL4, YCR023C, TAH1, GDH2, GID12, YDL159W-A, ATG9, PHO2, RPN6, BDF2, RPN4, RMD1, FMP16, STN1, GIR2, CSN9, MSS4, MFB1, SSF2, TFB3,
SPP41, VPS3, SPG3, PSP1, KRE28, YEL075C, UBC6, FLO8, YER138W-A, FMP10, SHE10, MDM34, ATG1, SDS23, UBR1, HSE1, QCR10, YHR054C, BNR1, NDC80, MAM33, HIT1, YAE1, MRPL31, SPT23,
LAC1, MRP17, RSC4, YKR015C, TFA2, LAS1, YLR030W, YLR031W, AVL9, RFX1, MRPL15, ERO1, COX14, CTK3, PRE8, YML082W, ATP18, YML6, YAP1, RNA14, SOV1, RCO1, CTF18, MRPS17, SPG5,
RAD14, CSL4, JJJ1, MRX7, PSY2, LSM7, MRP35, MET4, YNL034W, ASI3, HUB1, PHM7, GAL11, YOL036W, TSR4, RUP1, TOA1, LDB19, FRT1, MIP1, FIT2, ATP15, AFT2, NOP53, ALD6,
APL4, NTO1, MRPL51, TPO3, CMC2, YBL029C-A, HHF1, HHT1, YAR009C, YDR003W-A, YDR316W-B, YGL188C-A, CMI7, YKL096C-B, HSK3, DPA10, YLR361C-A, AMK1, YOL038C-A, MCO10, YOR381W-A, YPL038W-A, YDR261C-D, YDR261W-B, YBL100W-A,
YBL100W-B

Microarray analysis - wt vs TF mutant (indirect evidence; Goossens 2015, PMID 25873380). Strain S288c. Condition: BY4742 WT and BY4742::FLO8 cells were grown in 1-g. Genes negatively regulated (101):
YBR242W, MRC1, RRP7, HTL1, CWC2, KNH1, MRP10, TPI1, RRP8, ARG82, GCD6, HIM1, HXT3, SEM1, RPT3, SLF1, STL1, UTR5, NOP16, AST2, SPT2, RTF1, MIG2, NAB2, AGA2,
SPR3, SMD1, NNF2, RPS23A, SPO13, BCD1, SAE3, HXT1, SPS100, CSS1, TPM2, PRM5, DPH1, PRM10, STE18, NTR2, RNP1, TPO1, SSA2, SPA2, COX17, YLR012C, REX3, CLF1, SMD3,
YPT6, TMA7, SMD2, RPS30A, SSQ1, YML108W, MSN2, NAT4, SPC24, RPL15B, PAI3, ADG3, TIF11, TMA23, SNO4, RPL18B, NRD1, CUZ1, PGA2, YNL146W, CIT1, SWM2, ATP23, HXT11, HPF1,
DCP1, CTR9, PFK27, RPS19A, PAP2, INO4, MDM20, SKI7, SME1, MOD5, RPS10A, PAU21, CHP1, OYE3, ELP3, ECM23, ROX1, SNT309, YBR182C-A, YGR240C-A, YLR285C-A, YMR001C-A, YMR175W-A, YBR072C-A, YOR192C-C,
YDR524W-C
